5,11-diethyl-5,6,11,12-tetrahydrochrysene-2,8-diol
Bos taurus, Comparative Toxicogenomics Database, MeSH C120076

Interactions in context:
- 5,11-diethyl-5,6,11,12-tetrahydrochrysene-2,8-diol inhibits the reaction [2,3-bis(4-hydroxyphenyl)-propionitrile results in increased phosphorylation of MAPK1 protein] (PMID 15615701)
- 5,11-diethyl-5,6,11,12-tetrahydrochrysene-2,8-diol inhibits the reaction [4,4',4''-(4-propyl-((1)H)-pyrazole-1,3,5-triyl) tris-phenol results in increased phosphorylation of MAPK1 protein] (PMID 15615701)
- 5,11-diethyl-5,6,11,12-tetrahydrochrysene-2,8-diol inhibits the reaction [2,3-bis(4-hydroxyphenyl)-propionitrile results in increased phosphorylation of MAPK3 protein] (PMID 15615701)
- 5,11-diethyl-5,6,11,12-tetrahydrochrysene-2,8-diol inhibits the reaction [4,4',4''-(4-propyl-((1)H)-pyrazole-1,3,5-triyl) tris-phenol results in increased phosphorylation of MAPK3 protein] (PMID 15615701)
